Pathway figure: Impact of 3′UTR APA on its target mRNA and protein
Paper: Alternative polyadenylation of mRNA and its role in cancer. Fuwen Yuan, et al. Genes Dis. 2021 Jan;8(1):61-72. PMC7859462, F4
Automatic matches of the figure's words to Homo sapiens gene names (unchecked): CD47, RAC1, SET

Caption: Impact of 3′UTR APA on its target mRNA and protein. (A) Summary of potential consequences of 3′UTR alternative cleavage and polyadenylation on the affected mRNA and its encoded protein. (B) Long 3′UTRs contain more cis elements than short 3′UTRs, influencing both the stability and translation rate of the isoforms. The α pathway depicts the effect of cis elements such as miRNA binding sites in the long 3′UTR, promoting degradation of the lengthened isoform. The β pathway depicts the effect of 3′UTR shortening in increasing the miRNA binding efficiency in the middle region of the 3′UTR, thus decreasing the stability of the shortened isoform. In addition, some cis elements in the 3′UTR contribute to translation efficiency differences between transcripts bearing a longer or shorter 3′UTR. (C) Transcripts that undergo APA at the distal PAS remain in the soma of neurons, whereas those that use proximal PAS preferentially localize to neurites. (D) Cis-regulatory elements in 3′UTRs can direct the cellular localization of the encoded protein by altering interactions with RNA-binding proteins. The 3′UTR of the long isoform of CD47 can be bound by HuR and recruits SET to the translation site, facilitating the nascent CD47 protein to join active RAC1 and translocate to the plasma membrane.
